(22S)-22-Hydroxycampest-4-en-3-one
KEGG compound C15796
Also called: 22alpha-Hydroxy-campest-4-en-3-one; (22S,24R)-22-Hydroxy-ergost-4 en-3-one

Properties:
  Formula: C28H46O2
  Exact mass: 414.3498
  Mol weight: 414.66

Reactions:
  22alpha-Hydroxy-campesterol + [Reduced NADPH---hemoprotein reductase] + Oxygen <=> (22S)-22-Hydroxycampest-4-en-3-one + [Oxidized NADPH---hemoprotein reductase] + 2 H2O (R07446, EC 1.14.19.79)
  (22S)-22-Hydroxycampest-4-en-3-one + NADPH + H+ <=> 22alpha-Hydroxy-5alpha-campestan-3-one + NADP+ (R07447, EC 1.3.1.22)
  Campest-4-en-3-one + Oxygen + [Reduced NADPH---hemoprotein reductase] <=> (22S)-22-Hydroxycampest-4-en-3-one + [Oxidized NADPH---hemoprotein reductase] + H2O (R07452, EC 1.14.14.178, 1.14.13.-)
  (22S)-22-Hydroxycampest-4-en-3-one + [Reduced NADPH---hemoprotein reductase] + Oxygen <=> (22R,23R)-22,23-Dihydroxy-campest-4-en-3-one + [Oxidized NADPH---hemoprotein reductase] + H2O (R07787, EC 1.14.14.147)

Pathways:
  Brassinosteroid biosynthesis (map00905)
  Metabolic pathways (map01100)
  Biosynthesis of secondary metabolites (map01110)

Modules:
  Castasterone biosynthesis, campesterol => castasterone (M00371)

Classification:
  Lipids > ST  Sterol lipids > ST01 Sterols > ST0103 Ergosterols and C24-methyl derivatives

Cross-references:
  PubChem: 47205121
  ChEBI: 72330
  LIPIDMAPS: LMST01031116
  NIKKAJI: J1.831.609I
